Type: protein
Organism: Homo sapiens

Targets:
1. [this protein] up-regulates the activity of GNA12 by binding. PMID 31142646, PMID 31160049
2. [this protein] up-regulates the activity of GNA13 by binding. PMID 31160049
3. [this protein] up-regulates the activity of GNAI1 by binding. PMID 31160049
4. [this protein] up-regulates the activity of GNAI3 by binding. PMID 31160049
5. [this protein] up-regulates the activity of GNAO1 by binding. PMID 31160049
6. [this protein] up-regulates the activity of GNAZ by binding. PMID 31160049

Regulator: GPR35
Identifier: Q9HC97
Protein name: G protein-coupled receptor 35